A glycan

Properties
  Mass: 678.6
  Composition: (LAraf)2 (Xyl)3

Name of this glycan: (LAraf)2 (Xyl)3
KEGG glycan G07806

Cross-references
  CCSD
  GlyTouCan: G54130MR
  JCGGDB: JCGG-STR013484
